A scenario is the conversion of a defined substrate into a defined product. Each reaction list is pooled over the scenarios named above it and their alternative paths, so a single conversion may use only some of its reactions.

Scenarios: Cysteine to L Alanine; L Alanine to D Alanine; Pyruvate to L Alanine
  2-Oxoglutarate + L-Valine <=> L-Glutamate + 3-Methyl-2-oxobutanoate (EC 2.6.1.42, 2.6.1.6)
  2-Oxoglutarate + L-Alanine <=> Pyruvate + L-Glutamate (EC 2.6.1.2)
  Pyruvate + L-Valine <=> L-Alanine + 3-Methyl-2-oxobutanoate (EC 2.6.1.66)
  L-Alanine <=> D-Alanine (EC 5.1.1.1)
  L-Cysteine + C15811 <=> L-Alanine + C15812 (EC 2.8.1.7)

Name of this SEED subsystem: Alanine biosynthesis